SynGO synapse annotation of Lpar1
GO-CAM causal activity model. Organism: Rattus norvegicus.
Rationale: Fig.6: "LPA induces GABAAergic STD and GABAAγ2 dephosphorylation via postsynaptic LPA1-RhoA/ROCK-CaN signaling" - "Multiple immunolabeling confocal images of the HN from P7 rats showing colocalization between LPA1-ir and gephyrin-ir (top). 3-D reconstruction (bottom) showing that LPA1-ir colocalizes with gephyrin in a SMI32-ir HMN." Fig.7: "LPA induces dephosphorylation and internalization of the GABAAγ2 subunit in a ROCK/CaN-dependent manner". Experimental description: - "Multiple immunolabeling confocal images of the HN from P7 rats showing a close relationship between LPA1-ir patches and structures expressing the nonphosphorylated form of neurofilament H"
Gene products: Lpar1

Annotated activities:
1. activity of Lpar1 [RNAi, cell fractionation, confocal microscopy, patch-clamp recording, pharmacological assay, qualitative western immunoblotting: PMID 25996636]
   part of: regulation of postsynaptic neurotransmitter receptor internalization (occurs in GABA-ergic synapse (part of medulla oblongata)) [PMID 25996636]